Curated chemical-gene interactions, Comparative Toxicogenomics Database
Organism: Rattus norvegicus

The compound results in decreased activity of protein:
- Bche (PMID 33592259)

Compound: phoratoxon (MeSH C037327)
